One subsystem of Sco-GEM, a genome-scale metabolic model of Streptomyces coelicolor A3(2): 1 reaction and 1 gene.
The model file names no subsystems; reactions are grouped by the subsystem or pathway that their identifiers have in BiGG, VMH, KEGG or MetaCyc, so a group may be only a fragment of its pathway.

reaction | equation | compartment | EC | gene rule | PMID
Hydrogen-sulfide:ferredoxin oxidoreductase | 6 Oxidized ferredoxin + 3 H2O + Hydrogen sulfide <=> 6 Reduced ferredoxin + 8 H+ + Sulfite | cytoplasm | 1.8.7.1 | SCBAC1A6.26c | -

Subsystem: Sulfur Cysteine and methionine metabolism